IscR regulon
Burkholderia cepacia AMMD, RegPrecise 3

Biological process: Iron-sulfur cluster biogenesis
Effector: Iron-sulfur cluster redox state
Regulator family: Rrf2
Regulator locus tag: Bamb_2164
Regulog: IscR - Burkholderia
Regulator type: Transcription factor
Regulation mode: activator (repressor)
Size: 8 genes in 1 operons
Method: comparative genomics reconstruction; positions are relative to the first gene's start codon

Regulated operons:
- iscR-iscS-iscU-iscA-hscB-hscA-fdx-yfhJ. Sites: ATACTTGACTAAAATCGTCAAATAT at -69 (score 7.8); ATACTTGACCAAAATCGTCAAGATT at -42 (score 7.8). Genes: iscR (Bamb_2164): Iron-sulfur cluster regulator IscR; iscS (Bamb_2163): Cysteine desulfurase (EC 2.8.1.7), IscS subfamily; iscU (Bamb_2162): Iron-sulfur cluster assembly scaffold protein IscU; iscA (Bamb_2161): Iron binding protein IscA for iron-sulfur cluster assembly; hscB (Bamb_2160): Chaperone protein HscB; hscA (Bamb_2159): Chaperone protein HscA; fdx (Bamb_2158): Ferredoxin, 2Fe-2S type, ISC system; yfhJ (Bamb_2157): putative Fe-S cluster assembly protein.
